# creABCD

Organism: Escherichia coli K-12 MG1655
Source: RegulonDB 14.5
Location: 4635521-4639530, forward strand
Promoter sequences: the transcription start is the capital letter

Genes in order:
1. creA (b4397): PF05981 family protein CreA
2. creB (b4398): DNA-binding transcriptional regulator CreB
3. creC (b4399): sensory histidine kinase CreC
4. creD (b4400): putative inner membrane protein CreD

Transcription units:
- creA, creB, creC, from promoter creAp2 (sigma32), start -278 from creA, sequence ttaaacattctctgtaagtgccacttggaataacctgctttcgccgctacattgtcgagcGacaggggctgatccagatga. Weak evidence, PMID 16818608, 23274360.
- creD, from promoter creDp, start -18 from creD, sequence cttcaccgtcacttcacatagcttcaaattcttcccacatagtcttcgtatcctgctgccAttgcaaaggagaagactatg; activated by DNA-binding transcriptional regulator CreB-phosphorylated; ends at a mapped terminator. Weak evidence, PMID 18375564, 23421615.
- creA, creB, creC, creD, from promoter creAp (sigma70), start -44 from creA, sequence ttagggcttgacggaaataaaagtattgagattttgttcttaatcaatatgttatttaccGtgacgaactaattgctcgtg; repressed by NagC; ends at a mapped terminator. Weak evidence, PMID 3531171, 23274360, 21070640.
